An enzyme

[Reactions in KEGG]
- Germacra-1(10),4,11(13)-trien-12-ol + 2 [Reduced NADPH---hemoprotein reductase] + 2 Oxygen <=> Germacrene A acid + 2 [Oxidized NADPH---hemoprotein reductase] + 3 H2O (R09548)
- Germacra-1(10),4,11(13)-trien-12-ol + NADP+ <=> Germacra-1(10),4,11(13)-trien-12-al + NADPH + H+ (R09546)
- Germacra-1(10),4,11(13)-trien-12-al + NADP+ + H2O <=> Germacrene A acid + NADPH + H+ (R09547)

Name of this enzyme: Deleted entry
EC 1.1.1.314
Class: Oxidoreductases > Acting on the CH-OH group of donors > With NAD+ or NADP+ as acceptor

[Comment]
- Deleted entry: germacrene A alcohol dehydrogenase. Now known to be catalyzed by EC 1.14.14.95, germacrene A hydroxylase

[History]
- EC 1.1.1.314 created 2011, deleted 2018
